MNXR114345: reaction in the MetaNetX namespace

Reaction: dTDP-L-oleandrose = dTDP-3-O-methyl-4-oxo-2,6-dideoxy-L-mannose
Not balanced or not checked.

The same reaction in each source database:
- KEGG R11042: dTDP-3-O-methyl-4-oxo-2,6-dideoxy-L-mannose <=> dTDP-L-oleandrose
